Organism: Saccharomyces cerevisiae S288C
EC: 2.7.1.158
Location: Nucleus
General function: Involved in ATP binding
Specific function: Has kinase activity and phosphorylates inositol- 1,3,4,5,6-pentakisphosphate (Ins(1,3,4,5,6)P5) to produce 1,2,3,4,5,6-hexakisphosphate (InsP6), also known as phytate

## Pathways
Inositol phosphate metabolism (PW002495); Inositol phosphate metabolism (ec00562)

## Reactions
5-Diphosphoinositol pentakisphosphate + Adenosine triphosphate => Myo-Inositol hexakisphosphate + ADP + hydron
Adenosine triphosphate + hydron + Inositol 1,3,4,5,6-pentakisphosphate => Myo-Inositol hexakisphosphate + ADP

## Metabolites
5-Diphosphoinositol pentakisphosphate; Adenosine triphosphate; Myo-Inositol hexakisphosphate; Myo-Inositol hexakisphosphate(12-); hydron; ADP; Inositol 1,3,4,5,6-pentakisphosphate

## Gene Ontology
Function: nucleoside binding; purine nucleoside binding; adenyl nucleotide binding; adenyl ribonucleotide binding; ATP binding; kinase activity; inositol or phosphatidylinositol kinase activity; inositol pentakisphosphate 2-kinase activity; catalytic activity; transferase activity; transferase activity, transferring phosphorus-containing groups; binding

## References
PMID 9169867, PMID 17322287, PMID 10390371, PMID 10960485

Protein: Inositol-pentakisphosphate 2-kinase (IPK1, YDR315C, UniProt Q06667); also called Inositol-1,3,4,5,6-pentakisphosphate 2-kinase, Ins(1,3,4,5,6)P5 2-kinase, InsP5 2-kinase